Pre-tRNA-5-prime-half-molecules-2P (cpd36797) in ModelSEED biochemistry

formula C5H7O10P2R2, charge -3; SMILES *OP(=O)([O-])OC[C@H]1O[C@@H](*)[C@H](OP(=O)([O-])[O-])[C@@H]1O

Synonyms: a 5' half-tRNA molecule with a 2' phosphate on its 3' end

MetaCyc Pre-tRNA-5-prime-half-molecules-2P

Formed in:
- H2O + Pre-tRNA-5-prime-half-molecules <=> H+ + Pre-tRNA-5-prime-half-molecules-2P (rxn40625)
Consumed in:
- ATP + p-his-tRNAS + Pre-tRNA-5-prime-half-molecules-2P <=> PPi + AMP + 2-phospho-ligated-tRNA (rxn47622)